Equation: a 9-cis-epoxycarotenoid + O2 = a 12'-apo-carotenal + 2-cis,4-trans-xanthoxin
Left side:
- a 9-cis-epoxycarotenoid [9-cis-epoxycarotenoid]: CHEBI:51973; formula C29H39O2R, charge 0; SMILES [1*]/C(C)=C/C=C/C(C)=C/C=C/C=C(C)/C=C/C=C(C)\C=C\[C@@]12O[C@]1(C)C[C@@H](O)CC2(C)C
- O2 [dioxygen]: CHEBI:15379; formula O2, charge 0; SMILES O=O
Right side:
- a 12'-apo-carotenal [12'-apo-carotenal]: CHEBI:51972; formula C14H17OR, charge 0; SMILES [1*]/C(C)=C/C=C/C(C)=C/C=C/C=C(\C)C=O
- 2-cis,4-trans-xanthoxin: CHEBI:32304; formula C15H22O3, charge 0; SMILES CC(=C/C=O)/C=C/[C@@]12O[C@]1(C)C[C@@H](O)CC2(C)C
Reaction SMILES (left to right): [1*]/C(C)=C/C=C/C(C)=C/C=C/C=C(C)/C=C/C=C(C)\C=C\[C@@]12O[C@]1(C)C[C@@H](O)CC2(C)C.O=O>>[1*]/C(C)=C/C=C/C(C)=C/C=C/C=C(\C)C=O.CC(=C/C=O)/C=C/[C@@]12O[C@]1(C)C[C@@H](O)CC2(C)C
Status: approved, chemically balanced.
General form of 2 reaction(s):
- 9-cis-violaxanthin + O2 = (3S,5R,6S)-5,6-epoxy-3-hydroxy-5,6-dihydro-12'-apo-beta-caroten-12'-al + 2-cis,4-trans-xanthoxin (RHEA:16541)
- 9'-cis-neoxanthin + O2 = (3S,5R,6R)-3,5-dihydroxy-6,7-didehydro-5,6-dihydro-12'-apo-beta-caroten-12'-al + 2-cis,4-trans-xanthoxin (RHEA:19677)

Enzymes curated in Swiss-Prot (15 proteins, 6 organisms):
- Arabidopsis thaliana (Mouse-ear cress): NCED2 (O49505); NCED5 (Q9C6Z1); NCED6 (Q9LRM7); NCED3 (Q9LRR7; experimental; PMID:11532178, PMID:15466233); NCED9 (Q9M9F5)
- Zea mays (Maize): VP14 (O24592; experimental; PMID:12495810, PMID:20884803)
- Oncidium hybrid cultivar (Orchid): NCED (C3VEQ3)
- Oryza sativa subsp. japonica (Rice): NCED5 (Q5MBR3; by similarity); NCED3 (Q5MBR5; by similarity); NCED2 (Q5MBR6; by similarity); NCED4 (Q69NX5; by similarity); NCED1 (Q6YVJ0; by similarity)
- Phaseolus vulgaris (Kidney bean) (French bean): NCED1 (Q9M6E8)
- Solanum lycopersicum (Tomato) (Lycopersicon esculentum): NCED2 (K4CJJ1; by similarity); NCED1 (O24023; by similarity)

Literature: PMID:10929129, PMID:9342392, PMID:10611388, PMID:11532178, PMID:9188535

Enzyme classification: EC 1.13.11.51, 9-cis-epoxycarotenoid dioxygenase
Cross-references: MetaCyc RXN-7973; KEGG R09682
Rhea entry RHEA:23328.
